Rora (MGI:MGI:104661)
Organism: Mus musculus
Type: Gene Ontology causal activity model

Annotated activities:
- Rora has DNA binding [direct assay: PMID 7838158]
- Rora has DNA-binding transcription factor activity [sequence orthology: GO_REF:0000008]
- Rora has RNA polymerase II cis-regulatory region sequence-specific DNA binding; input Pcp2 [direct assay: PMID 15199055]
- Rora has RNA polymerase II cis-regulatory region sequence-specific DNA binding; input Cav3 [direct assay: PMID 15199055]
- Rora has RNA polymerase II transcription regulatory region sequence-specific DNA binding [sequence orthology: PMID 19955433]
- Rora acts causally upstream of or within positive regulation of transcription by RNA polymerase II [direct assay: PMID 15199055]
- Rora acts causally upstream of or within nitric oxide biosynthetic process (occurs in cerebellum) [mutant phenotype: PMID 7518067]
- Rora acts causally upstream of or within regulation of macrophage activation [mutant phenotype: PMID 1565842]
- Rora acts causally upstream of or within cellular response to tumor necrosis factor [direct assay: PMID 19955433]
- Rora acts causally upstream of or within regulation of DNA-templated transcription [direct assay: PMID 7838156]
- Rora acts causally upstream of or within cGMP metabolic process (occurs in cerebellum) [mutant phenotype: PMID 7518067]
- Rora acts causally upstream of or within cellular response to interleukin-1 [direct assay: PMID 19955433]
- Rora acts causally upstream of or within cerebellar Purkinje cell differentiation (occurs in cerebellum; results in acquisition of features of Purkinje cell) [mutant phenotype: PMID 8996814]
Other statements:
- Rora (located in nucleus) [direct assay: PMID 19955433]